# Dad1, defender against cell death 1 (Rattus norvegicus)

Lipid-related gene in the LIPID MAPS Proteome Database (LMP012965). Gene ID 192275. UniProt P61805.

Alternate names: dolichyl-diphosphooligosaccharide--protein glycosyltransferase subunit DAD1; DAD-1; oligosaccharyl transferase subunit DAD1;
Map Location: 15p13
EC Number: 2.4.99.18
Summary: human homolog inhibits apoptosis [RGD, Feb 2006]
Catalytic Activity: Dolichyl diphosphooligosaccharide + [protein]- L-asparagine = dolichyl diphosphate + a glycoprotein with the oligosaccharide chain attached by N-beta-D-glycosyl linkage to a protein L-asparagine.
Function: Essential subunit of the N-oligosaccharyl transferase (OST) complex which catalyzes the transfer of a high mannose oligosaccharide from a lipid-linked oligosaccharide donor to an asparagine residue within an Asn-X-Ser/Thr consensus motif in nascent polypeptide chains. N-glycosylation occurs cotranslationally and the complex associates with the Sec61 complex at the channel-forming translocon complex that mediates protein translocation across the endoplasmic reticulum (ER) (By similarity). Loss of the DAD1 protein triggers apoptosis
Pathway: Protein modification; protein glycosylation.
Similarity: Belongs to the DAD/OST2 family
Subcellular Location: Endoplasmic reticulum membrane {ECO:0000250}; Multi-pass membrane protein .
Subunit: Component of the oligosaccharyltransferase (OST) complex. OST seems to exist in different forms which contain at least RPN1, RPN2, OST48, DAD1, OSTC, KRTCAP2 and either STT3A or STT3B. OST can form stable complexes with the Sec61 complex or with both the Sec61 and TRAP complexes (By similarity)
KEGG pathways: Metabolic pathways; N-Glycan biosynthesis; N-glycosylation by oligosaccharyltransferase; Protein processing in endoplasmic reticulum
GO function: dolichyl-diphosphooligosaccharide-protein glycotransferase activity (IEA)
GO process: apoptotic process (IEA); blastocyst development (IEA); negative regulation of apoptotic process (IEA); protein glycosylation (ISS); response to drug (IEP); response to nutrient (IEP)
GO component: extracellular vesicular exosome (IEA); integral component of membrane (IEA); oligosaccharyltransferase complex (ISS)
Domains: DAD/Ost2